Lesiczka2024 - Genome-scale metabolic model of Rickettsia helvetica (BioModels MODEL2404170002): Transport reactions (part 2 of 3)
Organism: Rickettsia helvetica
399 reactions and 87 genes.
The model assigns no subsystems; reactions are grouped by the KEGG pathway of their KEGG reaction, so a group may be only a fragment of its pathway.

139. Iron (III) transport via ABC system (periplasm to cytoplasm) (FE3abcpp), EC 3.6.3.30
   ATP [cytosol] + Iron (Fe3+) [periplasm] + H2O [cytosol] → ADP [cytosol] + Iron (Fe3+) [cytosol] + H+ [cytosol] + Phosphate [cytosol]
   Genes: Ir9_Rh_01003

140. Enterochelin transport2 via ABC system periplasm (FEENTER2tpp)
   ATP [cytosol] + Enterochelin [cytosol] + H2O [cytosol] → ADP [cytosol] + Enterochelin [periplasm] + H+ [cytosol] + Phosphate [cytosol]
   Genes: Ir9_Rh_01018

141. Enterochelin transport (secretion periplasm) (FEENTERtex)
   Enterochelin [periplasm] + H+ [periplasm] → Enterochelin [extracellular space] + H+ [cytosol]
   Genes: Ir9_Rh_00884

142. Fe-enterobactin transport via ton system (extracellular) (FEENTERtonex)
   Fe-enterobactin [extracellular space] + H+ [periplasm] → Fe-enterobactin [periplasm] + H+ [cytosol]
   Genes: Ir9_Rh_01010 or (Ir9_Rh_01010 and Ir9_Rh_01011)

143. Fe-enterobactin transport via ABC system (periplasm) (FEENTERabcpp), EC 3.6.3.34
   ATP [cytosol] + Fe-enterobactin [periplasm] + H2O [cytosol] → ADP [cytosol] + Fe-enterobactin [cytosol] + H+ [cytosol] + Phosphate [cytosol]

144. Folate transport via proton simport (FOLt)
   Folate [extracellular space] + H+ [extracellular space] → Folate [cytosol] + H+ [cytosol]

145. Formate transport via diffusion (extracellular to periplasm) (FORtex)
   Formate [extracellular space] ⇌ Formate [periplasm]
   Genes: Ir9_Rh_00313

146. Oxalate:Formate antiporter (periplasm) (OXFOt4pp)
   Formate [cytosol] + Oxalate [periplasm] ⇌ Formate [periplasm] + Oxalate [cytosol]

147. FUCpts
   L-fuculose [extracellular space] + Phosphoenolpyruvate [cytosol] → L-Fuculose 1-phosphate [cytosol] + Pyruvate [cytosol]

148. Fumarate transport via proton symport (2 H) (FUMt2_2)
   Fumarate [extracellular space] + 2 H+ [extracellular space] → Fumarate [cytosol] + 2 H+ [cytosol]
   Genes: Ir9_Rh_00802

149. Fumarate reversible transport via symport (FUMt2r)
   Fumarate [extracellular space] + H+ [extracellular space] → Fumarate [cytosol] + H+ [cytosol]
   Genes: Ir9_Rh_00802

150. Fumarate transport via diffusion (extracellular to periplasm) (FUMtex)
   Fumarate [extracellular space] ⇌ Fumarate [periplasm]

151. Fumarate transport via proton symport (2 H) (periplasm) (FUMt2_2pp)
   Fumarate [periplasm] + 2 H+ [periplasm] → Fumarate [cytosol] + 2 H+ [cytosol]
   Genes: Ir9_Rh_00802

152. Glycerophoglycerol transport via diffusion (extracellular to periplasm) (G3PGtex)
   Glycerophosphoglycerol [extracellular space] ⇌ Glycerophosphoglycerol [periplasm]

153. D-glucosamine transport via PEP:Pyr PTS (GAMpts)
   D-Glucosamine [extracellular space] + Phosphoenolpyruvate [cytosol] → D-Glucosamine 6-phosphate [cytosol] + Pyruvate [cytosol]

154. Glycoaldehydye reversible transport (GCALDt)
   Glycolaldehyde [extracellular space] ⇌ Glycolaldehyde [cytosol]

155. L-glutamine transport via ABC system (GLNabc), EC 3.6.3.21
   ATP [cytosol] + L-Glutamine [extracellular space] + H2O [cytosol] → ADP [cytosol] + L-Glutamine [cytosol] + H+ [cytosol] + Phosphate [cytosol]
   Genes: Ir9_Rh_00484

156. Glutarate transport via diffusion  extracellular to periplasm (GLUTARtex)
   Glutarate [extracellular space] ⇌ Glutarate [periplasm]

157. Glutarate reversible transport via symport  periplasm (GLUTARt2rpp)
   Glutarate [periplasm] + H+ [periplasm] → Glutarate [cytosol] + H+ [cytosol]
   Genes: Ir9_Rh_00465

158. L-glutamate transport via ABC system (GLUabc), EC 3.6.3.21
   ATP [cytosol] + L-Glutamate [extracellular space] + H2O [cytosol] → ADP [cytosol] + L-Glutamate [cytosol] + H+ [cytosol] + Phosphate [cytosol]
   Genes: Ir9_Rh_00484

159. L glutamate transport via proton symport  reversible (GLUt2r)
   L-Glutamate [extracellular space] + H+ [extracellular space] → L-Glutamate [cytosol] + H+ [cytosol]
   Genes: Ir9_Rh_00802

160. Na+/glutamate symport (GLUt4)
   L-Glutamate [extracellular space] + Sodium [extracellular space] → L-Glutamate [cytosol] + Sodium [cytosol]
   Genes: Ir9_Rh_00802

161. L-glutamate transport via diffusion (extracellular to periplasm) (GLUtex)
   L-Glutamate [extracellular space] ⇌ L-Glutamate [periplasm]

162. L-glutamate transport via ABC system (periplasm) (GLUabcpp), EC 3.6.3.21
   ATP [cytosol] + L-Glutamate [periplasm] + H2O [cytosol] → ADP [cytosol] + L-Glutamate [cytosol] + H+ [cytosol] + Phosphate [cytosol]
   Genes: Ir9_Rh_00484

163. L-glutamate transport via proton symport, reversible (periplasm) (GLUt2rpp)
   L-Glutamate [periplasm] + H+ [periplasm] → L-Glutamate [cytosol] + H+ [cytosol]
   Genes: Ir9_Rh_00802

164. Glycerol 3 phosphate transport in via proton symport (GLY3Pt2)
   Glycerol 3-phosphate [extracellular space] + H+ [extracellular space] → Glycerol 3-phosphate [cytosol] + H+ [cytosol]
   Genes: Ir9_Rh_00620

165. Glycine betaine transport via ABC system (GLYBabc)
   ATP [cytosol] + Glycine betaine [extracellular space] + H2O [cytosol] → ADP [cytosol] + Glycine betaine [cytosol] + H+ [cytosol] + Phosphate [cytosol]
   Genes: Ir9_Rh_00691

166. Glycine betaine transport via proton antiport (periplasm) (GLYBt3pp)
   Glycine betaine [cytosol] + H+ [periplasm] → Glycine betaine [periplasm] + H+ [cytosol]

167. Glycine betaine transport via ABC system (periplasm) (GLYBabcpp)
   ATP [cytosol] + Glycine betaine [periplasm] + H2O [cytosol] → ADP [cytosol] + Glycine betaine [cytosol] + H+ [cytosol] + Phosphate [cytosol]
   Genes: Ir9_Rh_01117

168. Glycine betaine transport via proton symport (periplasm) (GLYBt2pp)
   Glycine betaine [periplasm] + H+ [periplasm] → Glycine betaine [cytosol] + H+ [cytosol]
   Genes: Ir9_Rh_00284 or Ir9_Rh_00511

169. Glycine betaine transport via diffusion (extracellular to periplasm) (GLYBtex)
   Glycine betaine [extracellular space] ⇌ Glycine betaine [periplasm]

170. Glycerol-3-phosphate : phosphate antiporter (GLYC3Pt6)
   Glycerol 3-phosphate [extracellular space] + Phosphate [cytosol] → Glycerol 3-phosphate [cytosol] + Phosphate [extracellular space]
   Genes: Ir9_Rh_00620

171. Glycerol-3-phosphate : phosphate antiporter (periplasm) (GLYC3Pt6pp)
   Glycerol 3-phosphate [periplasm] + Phosphate [cytosol] → Glycerol 3-phosphate [cytosol] + Phosphate [periplasm]
   Genes: Ir9_Rh_00620

172. Glycerol transport via diffusion (extracellular to periplasm) (GLYCtex)
   Glycerol [extracellular space] ⇌ Glycerol [periplasm]
   Genes: Ir9_Rh_00313

173. Glycerol transport via channel (periplasm) (GLYCtpp)
   Glycerol [cytosol] ⇌ Glycerol [periplasm]
   Genes: none (spontaneous)

174. L Glycinylglutamine transport via diffusion  extracellular to periplasm (GLYGLNtex)
   L glycinylglutamine [extracellular space] ⇌ L glycinylglutamine [periplasm]

175. L Glycinylglutamine  Gly Gln  transport via ABC system  periplasm (GLYGLNabcpp)
   ATP [cytosol] + L glycinylglutamine [periplasm] + H2O [cytosol] → ADP [cytosol] + L glycinylglutamine [cytosol] + H+ [cytosol] + Phosphate [cytosol]

176. L Histidinylglycine transport via diffusion  extracellular to periplasm (GLYGLUtex)
   L glycinylglutamate [extracellular space] ⇌ L glycinylglutamate [periplasm]

177. L Glycinylglutamate  Gly Glu  transport via ABC system  periplasm (GLYGLUabcpp)
   ATP [cytosol] + L glycinylglutamate [periplasm] + H2O [cytosol] → ADP [cytosol] + L glycinylglutamate [cytosol] + H+ [cytosol] + Phosphate [cytosol]

178. L Glycinylmethionine transport via diffusion  extracellular to periplasm (GLYMETtex)
   L Glycinylmethionine [extracellular space] ⇌ L Glycinylmethionine [periplasm]

179. L Glycinylmethionine  Gly Met  transport via ABC system  periplasm (GLYMETabcpp)
   ATP [cytosol] + L Glycinylmethionine [periplasm] + H2O [cytosol] → ADP [cytosol] + L Glycinylmethionine [cytosol] + H+ [cytosol] + Phosphate [cytosol]

180. L GlyPhe transport via diffusion  extracellular to periplasm (GLYPHEtex)
   Glycylphenylalanine [extracellular space] ⇌ Glycylphenylalanine [periplasm]

181. L Glycinilphenylalanin  Gly Phe  transport via ABC system  periplasm (GLYPHEabcpp)
   ATP [cytosol] + Glycylphenylalanine [periplasm] + H2O [cytosol] → ADP [cytosol] + Glycylphenylalanine [cytosol] + H+ [cytosol] + Phosphate [cytosol]

182. L Glycinylserine transport via diffusion  extracellular to periplasm (GLYSERtex)
   L glycinylserine [extracellular space] ⇌ L glycinylserine [periplasm]

183. L Glycinylserine  Gly Ser  transport via ABC system  periplasm (GLYSERabcpp)
   ATP [cytosol] + L glycinylserine [periplasm] + H2O [cytosol] → ADP [cytosol] + L glycinylserine [cytosol] + H+ [cytosol] + Phosphate [cytosol]

184. Glycine transport via ABC system (GLYabc)
   ATP [cytosol] + Glycine [extracellular space] + H2O [cytosol] → ADP [cytosol] + Glycine [cytosol] + H+ [cytosol] + Phosphate [cytosol]
   Genes: Ir9_Rh_00484

185. Glycine transport via diffusion (extracellular to periplasm) (GLYtex)
   Glycine [extracellular space] ⇌ Glycine [periplasm]

186. Glycine transport via ABC system (GLYabcpp)
   ATP [cytosol] + Glycine [periplasm] + H2O [cytosol] → ADP [cytosol] + Glycine [cytosol] + H+ [cytosol] + Phosphate [cytosol]
   Genes: Ir9_Rh_00484

187. GMP transport inout via proton symport (GMPt6)
   GMP [extracellular space] + H+ [extracellular space] → GMP [cytosol] + H+ [cytosol]

188. Guanine transport (GUAt)
   Guanine [extracellular space] ⇌ Guanine [cytosol]
   Genes: Ir9_Rh_00446

189. Guanine transport via diffusion (extracellular to periplasm) (GUAtex)
   Guanine [extracellular space] ⇌ Guanine [periplasm]
   Genes: Ir9_Rh_00313

190. H2O transport via diffusion (H2Ot)
   H2O [extracellular space] ⇌ H2O [cytosol]
   Genes: none (spontaneous)

191. H2O transport via diffusion (extracellular to periplasm) (H2Otex)
   H2O [extracellular space] ⇌ H2O [periplasm]
   Genes: Ir9_Rh_00313 (can also be spontaneous)

192. H2O transport via diffusion (periplasm) (H2Otpp)
   H2O [periplasm] ⇌ H2O [cytosol]
   Genes: none (spontaneous)

193. H2s transport (diffusion) (H2St1)
   Hydrogen sulfide [cytosol] ⇌ Hydrogen sulfide [extracellular space]
   Genes: none (spontaneous)

194. Hydrogen transport via diffusion (extracellular to periplasm) (H2tex)
   Hydrogen [extracellular space] ⇌ Hydrogen [periplasm]
   Genes: Ir9_Rh_00313

195. Hexadecanoate transport via proton symport (HDCAt2pp)
   H+ [periplasm] + Hexadecanoate (n-C16:0) [periplasm] → H+ [cytosol] + Hexadecanoate (n-C16:0) [cytosol]

196. L Histidinylglycine transport via diffusion  extracellular to periplasm (HISGLYtex)
   L histidinylglycine [extracellular space] ⇌ L histidinylglycine [periplasm]

197. L Histidinylglycine  His Gly  transport via ABC system  periplasm (HISGLYabcpp)
   ATP [cytosol] + H2O [cytosol] + L histidinylglycine [periplasm] → ADP [cytosol] + H+ [cytosol] + L histidinylglycine [cytosol] + Phosphate [cytosol]

198. L Histidinylhistidine transport via diffusion  extracellular to periplasm (HISHIStex)
   L histidinylhistidine [extracellular space] ⇌ L histidinylhistidine [periplasm]

199. L Histidinylhistidine  His His  transport via ABC system  periplasm (HISHISabcpp)
   ATP [cytosol] + H2O [cytosol] + L histidinylhistidine [periplasm] → ADP [cytosol] + H+ [cytosol] + L histidinylhistidine [cytosol] + Phosphate [cytosol]

200. L-histidine transport via ABC system (HISabc), EC 3.6.3.21
   ATP [cytosol] + H2O [cytosol] + L-Histidine [extracellular space] → ADP [cytosol] + H+ [cytosol] + L-Histidine [cytosol] + Phosphate [cytosol]
   Genes: Ir9_Rh_00484

201. Hypoxanthine transport via diffusion (extracellular to periplasm) (HYXNtex)
   Hypoxanthine [extracellular space] ⇌ Hypoxanthine [periplasm]
   Genes: Ir9_Rh_00313

202. Hypoxanthine transport (periplasm) (HYXNtpp)
   Hypoxanthine [periplasm] ⇌ Hypoxanthine [cytosol]

203. Proton transport via diffusion (extracellular to periplasm) (Htex)
   H+ [extracellular space] ⇌ H+ [periplasm]
   Genes: Ir9_Rh_00313

204. Indoleacetaldehyde transport  extracellular (ID3ACALDt)
   Indole 3 acetaldehyde [cytosol] ⇌ Indole 3 acetaldehyde [extracellular space]

205. L-isoleucine transport via ABC system (ILEabc)
   ATP [cytosol] + H2O [cytosol] + L-Isoleucine [extracellular space] → ADP [cytosol] + H+ [cytosol] + L-Isoleucine [cytosol] + Phosphate [cytosol]
   Genes: Ir9_Rh_00484

206. L-isoleucine transport via diffusion (extracellular to periplasm) (ILEtex)
   L-Isoleucine [extracellular space] ⇌ L-Isoleucine [periplasm]
   Genes: Ir9_Rh_00313

207. L-isoleucine transport via ABC system (periplasm) (ILEabcpp)
   ATP [cytosol] + H2O [cytosol] + L-Isoleucine [periplasm] → ADP [cytosol] + H+ [cytosol] + L-Isoleucine [cytosol] + Phosphate [cytosol]
   Genes: Ir9_Rh_00484

208. Indole 3 acetic acid export  periplasm (IND3ACtpp)
   H+ [periplasm] + Indole 3 acetate [cytosol] → H+ [cytosol] + Indole 3 acetate [periplasm]
   Genes: Ir9_Rh_01124

209. Indole 3 acetate transport  exterior (IND3ACtex)
   Indole 3 acetate [periplasm] ⇌ Indole 3 acetate [extracellular space]

210. Myo-Inositol transport (transport mechanism unknown - evidence from biolog data) (INOST_Et)
   Myo-Inositol [extracellular space] ⇌ Myo-Inositol [cytosol]

211. Inositol transport in via ABC transport (INSTabc)
   ATP [cytosol] + H2O [cytosol] + Myo-Inositol [extracellular space] → ADP [cytosol] + H+ [cytosol] + Myo-Inositol [cytosol] + Phosphate [cytosol]
   Genes: Ir9_Rh_00691

212. L-alanyl-L-glutamate transport via diffusion (extracellular to periplasm) (LALALGLUtex)
   L-alanine-L-glutamate [extracellular space] ⇌ L-alanine-L-glutamate [periplasm]

213. L-alanyl-L-glutamate transport in via proton symport (periplasm) (LALALGLUtpp)
   L-alanine-L-glutamate [periplasm] + H+ [periplasm] → L-alanine-L-glutamate [cytosol] + H+ [cytosol]

214. Leucylleucine transport via diffusion  extracellular to periplasm (LEULEUtex)
   Leucylleucine [extracellular space] ⇌ Leucylleucine [periplasm]

215. L leucylleucine  leuleu  transport via ABC system  periplasm (LEULEUabcpp)
   ATP [cytosol] + H2O [cytosol] + Leucylleucine [periplasm] → ADP [cytosol] + H+ [cytosol] + Leucylleucine [cytosol] + Phosphate [cytosol]

216. L-leucine transport via ABC system (LEUabc)
   ATP [cytosol] + H2O [cytosol] + L-Leucine [extracellular space] → ADP [cytosol] + H+ [cytosol] + L-Leucine [cytosol] + Phosphate [cytosol]
   Genes: Ir9_Rh_00484

217. L-leucine transport via diffusion (extracellular to periplasm) (LEUtex)
   L-Leucine [extracellular space] ⇌ L-Leucine [periplasm]
   Genes: Ir9_Rh_00313

218. L-leucine transport via ABC system (periplasm) (LEUabcpp)
   ATP [cytosol] + H2O [cytosol] + L-Leucine [periplasm] → ADP [cytosol] + H+ [cytosol] + L-Leucine [cytosol] + Phosphate [cytosol]
   Genes: Ir9_Rh_00484

219. D-Malate transport via diffusion (extracellular to periplasm) (MALDtex)
   D-Malate [extracellular space] ⇌ D-Malate [periplasm]

220. D-Malate transport via proton symport (2 H) (periplasm) (MALDt2_2pp)
   2 H+ [periplasm] + D-Malate [periplasm] → 2 H+ [cytosol] + D-Malate [cytosol]
   Genes: Ir9_Rh_00802

221. D-Malate transport (transport mechanism unknown - evidence from biolog data) (MAL_D_Et)
   D-Malate [extracellular space] ⇌ D-Malate [cytosol]

222. Cytosine transport in via diffusion (MCSNtex)
   5-Methylcytosine [extracellular space] ⇌ 5-Methylcytosine [periplasm]

223. Cytosine transport in via proton symport  periplasm (MCSNtpp)
   5-Methylcytosine [periplasm] + H+ [periplasm] → 5-Methylcytosine [cytosol] + H+ [cytosol]

224. Methanol transport via diffusion (extracellular to periplasm) (MEOHtex)
   Methanol [extracellular space] ⇌ Methanol [periplasm]
   Genes: Ir9_Rh_00313 (can also be spontaneous)

225. Methanol reversible transport via diffusion (periplasm) (MEOHtrpp)
   Methanol [periplasm] ⇌ Methanol [cytosol]
   Genes: none (spontaneous)

226. L-methionine transport via ABC system (METabc)
   ATP [cytosol] + H2O [cytosol] + L-Methionine [extracellular space] → ADP [cytosol] + H+ [cytosol] + L-Methionine [cytosol] + Phosphate [cytosol]
   Genes: Ir9_Rh_00484

227. L-methionine transport via diffusion (extracellular to periplasm) (METtex)
   L-Methionine [extracellular space] ⇌ L-Methionine [periplasm]

228. L-methionine transport via ABC system (periplasm) (METabcpp)
   ATP [cytosol] + H2O [cytosol] + L-Methionine [periplasm] → ADP [cytosol] + H+ [cytosol] + L-Methionine [cytosol] + Phosphate [cytosol]
   Genes: Ir9_Rh_00484

229. Magnesium (Mg+2) transport via diffusion (extracellular to periplasm) (MG2tex)
   Magnesium [extracellular space] ⇌ Magnesium [periplasm]
   Genes: Ir9_Rh_00313

230. Magnesium (+2) transport in via diffusion (MG2tpp)
   Magnesium [periplasm] → Magnesium [cytosol]
   Genes: Ir9_Rh_00025 or Ir9_Rh_01571

231. Manganese transport via ABC system (MNabc), EC 3.6.3.35
   ATP [cytosol] + H2O [cytosol] + Manganese [extracellular space] → ADP [cytosol] + H+ [cytosol] + Manganese [cytosol] + Phosphate [cytosol]
   Genes: Ir9_Rh_00429 or Ir9_Rh_00541

232. Manganese (Mn+2) transport out via proton antiport (periplasm) (MN2t3pp)
   H+ [periplasm] + Manganese [cytosol] → H+ [cytosol] + Manganese [periplasm]
   Genes: Ir9_Rh_00424

233. Manganese Mn2 transport via ABC system periplasm (MNabc_1), EC 3.6.3.35
   ATP [cytosol] + H2O [cytosol] + Manganese [periplasm] → ADP [cytosol] + H+ [cytosol] + Manganese [cytosol] + Phosphate [cytosol]
   Genes: Ir9_Rh_00626

234. Manganese (Mn+2) transport via diffusion (extracellular to periplasm) (MNtex)
   Manganese [extracellular space] ⇌ Manganese [periplasm]
   Genes: Ir9_Rh_00313

235. Molybdate transport via ABC system (MOBDabc), EC 3.6.3.29
   ATP [cytosol] + H2O [cytosol] + Molybdate [extracellular space] → ADP [cytosol] + H+ [cytosol] + Molybdate [cytosol] + Phosphate [cytosol]
   Genes: Ir9_Rh_01004

236. Murein polymerizing transglycosylase (MPTG)
   2 Undecaprenyl-diphospho-N-acetylmuramoyl-(N-acetylglucosamine)-L-ala-D-glu-meso-2,6-diaminopimeloyl-D-ala-D-ala [cytosol] → 2 H+ [cytosol] + Two linked disacharide pentapeptide murein units (uncrosslinked, middle of chain) [periplasm] + 2 Undecaprenyl diphosphate [cytosol]
   Genes: Ir9_Rh_00361 or Ir9_Rh_00828 or Ir9_Rh_00831 or Ir9_Rh_00847 or Ir9_Rh_01542 or Ir9_Rh_01584 or (Ir9_Rh_00831 and Ir9_Rh_01584) or (Ir9_Rh_01186 and Ir9_Rh_01584) or (Ir9_Rh_00361 and Ir9_Rh_01186 and Ir9_Rh_01584) or (Ir9_Rh_00831 and Ir9_Rh_01186 and Ir9_Rh_01584)

237. Murein polymerizing transglycosylase 2 (three linked units) (MPTG2)
   Two linked disacharide pentapeptide murein units (uncrosslinked, middle of chain) [periplasm] + Undecaprenyl-diphospho-N-acetylmuramoyl-(N-acetylglucosamine)-L-ala-D-glu-meso-2,6-diaminopimeloyl-D-ala-D-ala [cytosol] → H+ [cytosol] + Three linked disacharide pentapeptide murein units (uncrosslinked, middle of chain) [periplasm] + Undecaprenyl diphosphate [cytosol]
   Genes: Ir9_Rh_00828 or Ir9_Rh_00831 or Ir9_Rh_00847 or Ir9_Rh_01584 or (Ir9_Rh_00831 and Ir9_Rh_01584) or (Ir9_Rh_01186 and Ir9_Rh_01584) or (Ir9_Rh_00361 and Ir9_Rh_01186 and Ir9_Rh_01584) or (Ir9_Rh_00831 and Ir9_Rh_01186 and Ir9_Rh_01584)

238. NADH dehydrogenase (ubiquinone-8 & 3 protons) (periplasm) (NADH16pp), EC 1.6.5.3
   4 H+ [cytosol] + NADH [cytosol] + Ubiquinone-8 [cytosol] → 3 H+ [periplasm] + NAD+ [cytosol] + Ubiquinol-8 [cytosol]
   Genes: Ir9_Rh_00960

239. NADH dehydrogenase (menaquinone-8 & 3 protons) (periplasm) (NADH17pp), EC 1.6.5.3
   4 H+ [cytosol] + Menaquinone 8 [cytosol] + NADH [cytosol] → 3 H+ [periplasm] + Menaquinol 8 [cytosol] + NAD+ [cytosol]
   Genes: Ir9_Rh_00960

240. NADH dehydrogenase (demethylmenaquinone-8 & 3 protons) (periplasm) (NADH18pp), EC 1.6.5.3
   2-Demethylmenaquinone 8 [cytosol] + 4 H+ [cytosol] + NADH [cytosol] → 2-Demethylmenaquinol 8 [cytosol] + 3 H+ [periplasm] + NAD+ [cytosol]
   Genes: Ir9_Rh_00960

241. Sodium proton antiporter  HNA is 11 (NAt3_1)
   H+ [extracellular space] + Sodium [cytosol] → H+ [cytosol] + Sodium [extracellular space]
   Genes: Ir9_Rh_00491 or Ir9_Rh_00938 or Ir9_Rh_00965

242. Sodium proton antiporter (H:NA is 2) (NAt3_2)
   2 H+ [extracellular space] + Sodium [cytosol] → 2 H+ [cytosol] + Sodium [extracellular space]
   Genes: (Ir9_Rh_00766 and Ir9_Rh_00966) or (Ir9_Rh_00964 and Ir9_Rh_00965)

243. Sodium proton antiporter (H:NA is 2) (periplasm) (NAt3_2pp)
   2 H+ [periplasm] + Sodium [cytosol] → 2 H+ [cytosol] + Sodium [periplasm]
   Genes: Ir9_Rh_00492

244. NAt6
   H+ [extracellular space] + Sodium [extracellular space] → H+ [cytosol] + Sodium [cytosol]
   Genes: Ir9_Rh_01548

245. Sodium transport via diffusion (extracellular to periplasm) (NAtex)
   Sodium [extracellular space] ⇌ Sodium [periplasm]
   Genes: Ir9_Rh_00313

246. Ammonia transport via diffusion (extracellular to periplasm) (NH4tex)
   Ammonium [extracellular space] ⇌ Ammonium [periplasm]
   Genes: Ir9_Rh_00313 (can also be spontaneous)

247. Ammonia reversible transport (periplasm) (NH4tpp)
   Ammonium [periplasm] ⇌ Ammonium [cytosol]
   Genes: none (spontaneous)

248. Nickel transport via diffusion (extracellular to periplasm) (NI2tex)
   Nickel [extracellular space] ⇌ Nickel [periplasm]
   Genes: Ir9_Rh_00313

249. Nickel (+2) transport in via permease (no H+) (NI2tpp)
   Nickel [periplasm] → Nickel [cytosol]
   Genes: Ir9_Rh_00025

250. Nickle (Ni+2) transport out via proton antiport (periplasm) (NI2t3pp)
   H+ [periplasm] + Nickel [cytosol] → H+ [cytosol] + Nickel [periplasm]
   Genes: Ir9_Rh_00424

251. Nickel transport via ABC system (NIabc), EC 3.6.3.24
   ATP [cytosol] + H2O [cytosol] + Nickel [extracellular space] → ADP [cytosol] + H+ [cytosol] + Nickel [cytosol] + Phosphate [cytosol]
   Genes: Ir9_Rh_01003

252. NMN permease (NMNP)
   NMN [extracellular space] → NMN [cytosol]

253. Nitrite transport via diffusion (extracellular to periplasm) (NO2tex)
   Nitrite [extracellular space] ⇌ Nitrite [periplasm]
   Genes: Ir9_Rh_00313

254. Nitrate transport via diffusion (extracellular to periplasm) (NO3tex)
   Nitrate [extracellular space] ⇌ Nitrate [periplasm]
   Genes: Ir9_Rh_00313

255. Nitrate transport in via nitrite antiport (periplasm) (NO3t7pp)
   Nitrite [cytosol] + Nitrate [periplasm] → Nitrite [periplasm] + Nitrate [cytosol]

256. Oxygen transport via diffusion (extracellular to periplasm) (O2tex)
   O2 [extracellular space] ⇌ O2 [periplasm]
   Genes: none (spontaneous)

257. O2 transport via diffusion (periplasm) (O2tpp)
   O2 [periplasm] ⇌ O2 [cytosol]
   Genes: none (spontaneous)

258. Oxaloacetate transport via diffusion extracellular to periplasm (OAAtex), EC 5.3.2.2
   Oxaloacetate [extracellular space] ⇌ Oxaloacetate [periplasm]

259. Oxaloacetate transport via proton symport 2 H  periplasm (OAAt2_2pp)
   2 H+ [periplasm] + Oxaloacetate [periplasm] → 2 H+ [cytosol] + Oxaloacetate [cytosol]
   Genes: Ir9_Rh_00802

260. Octadecanoate transport via proton symport (OCDCAt2pp)
   H+ [periplasm] + Octadecanoate (n-C18:0) [periplasm] → H+ [cytosol] + Octadecanoate (n-C18:0) [cytosol]
   Genes: Ir9_Rh_00685

261. Octadecenoate  n C181  transport in via uniport (OCDCEAt)
   Octadecenoate (n-C18:1) [extracellular space] ⇌ Octadecenoate (n-C18:1) [cytosol]

262. Octadecenoate transport via proton symport (OCDCEAt2pp)
   H+ [periplasm] + Octadecenoate (n-C18:1) [periplasm] → H+ [cytosol] + Octadecenoate (n-C18:1) [cytosol]
   Genes: Ir9_Rh_00685

263. Orotate transport via diffusion (extracellular to periplasm) (OROTtex)
   Orotate [extracellular space] ⇌ Orotate [periplasm]

264. Orotate transport via proton symport (2 H) (periplasm) (OROTt2_2pp)
   2 H+ [periplasm] + Orotate [periplasm] → 2 H+ [cytosol] + Orotate [cytosol]
   Genes: Ir9_Rh_00802

265. Oxalate:Formate antiporter (extracellular to periplasm) (OXFOtex)
   Oxalate [extracellular space] ⇌ Oxalate [periplasm]
   Genes: Ir9_Rh_00313

266. Phosphatidate transport via ABC system (n-C12:0, periplasm) (PA120abcpp)
   ATP [cytosol] + H2O [cytosol] + 1,2-didodecanoyl-sn-glycerol 3-phosphate [cytosol] → ADP [cytosol] + H+ [cytosol] + 1,2-didodecanoyl-sn-glycerol 3-phosphate [periplasm] + Phosphate [cytosol]
   Genes: Ir9_Rh_00849 or Ir9_Rh_01156

267. Phosphatidate transport via ABC system (n-C14:0, periplasm) (PA140abcpp)
   ATP [cytosol] + H2O [cytosol] + 1,2-ditetradecanoyl-sn-glycerol 3-phosphate [cytosol] → ADP [cytosol] + H+ [cytosol] + 1,2-ditetradecanoyl-sn-glycerol 3-phosphate [periplasm] + Phosphate [cytosol]
   Genes: Ir9_Rh_00849 or Ir9_Rh_01156

268. Phosphatidate transport via ABC system (n-C14:1, periplasm) (PA141abcpp)
   ATP [cytosol] + H2O [cytosol] + 1,2-ditetradec-7-enoyl-sn-glycerol 3-phosphate [cytosol] → ADP [cytosol] + H+ [cytosol] + 1,2-ditetradec-7-enoyl-sn-glycerol 3-phosphate [periplasm] + Phosphate [cytosol]
   Genes: Ir9_Rh_00849 or Ir9_Rh_01156

269. Phosphatidate transport via ABC system (n-C16:0, periplasm) (PA160abcpp)
   ATP [cytosol] + H2O [cytosol] + 1,2-dihexadecanoyl-sn-glycerol 3-phosphate [cytosol] → ADP [cytosol] + H+ [cytosol] + 1,2-dihexadecanoyl-sn-glycerol 3-phosphate [periplasm] + Phosphate [cytosol]
   Genes: Ir9_Rh_00849 or Ir9_Rh_01156

270. Phosphatidate transport via ABC system (n-C16:1, periplasm) (PA161abcpp)
   ATP [cytosol] + H2O [cytosol] + 1,2-dihexadec-9-enoyl-sn-glycerol 3-phosphate [cytosol] → ADP [cytosol] + H+ [cytosol] + 1,2-dihexadec-9-enoyl-sn-glycerol 3-phosphate [periplasm] + Phosphate [cytosol]
   Genes: Ir9_Rh_00849 or Ir9_Rh_01156

271. Phosphatidate transport via ABC system (n-C18:0, periplasm) (PA180abcpp)
   ATP [cytosol] + H2O [cytosol] + 1,2-dioctadecanoyl-sn-glycerol 3-phosphate [cytosol] → ADP [cytosol] + H+ [cytosol] + 1,2-dioctadecanoyl-sn-glycerol 3-phosphate [periplasm] + Phosphate [cytosol]
   Genes: Ir9_Rh_00849 or Ir9_Rh_01156

272. Phosphatidate transport via ABC system (n-C18:1, periplasm) (PA181abcpp)
   ATP [cytosol] + H2O [cytosol] + 1,2-dioctadec-11-enoyl-sn-glycerol 3-phosphate [cytosol] → ADP [cytosol] + H+ [cytosol] + 1,2-dioctadec-11-enoyl-sn-glycerol 3-phosphate [periplasm] + Phosphate [cytosol]
   Genes: Ir9_Rh_00849 or Ir9_Rh_01156

273. Phosphatidylethanolamine transport via ABC system (n-C12:0, periplasm) (PE120abcpp)
   ATP [cytosol] + H2O [cytosol] + Phosphatidylethanolamine (didodecanoyl, n-C12:0) [cytosol] → ADP [cytosol] + H+ [cytosol] + Phosphatidylethanolamine (didodecanoyl, n-C12:0) [periplasm] + Phosphate [cytosol]
   Genes: Ir9_Rh_00849 or Ir9_Rh_01156

274. Phosphatidylethanolamine transport via ABC system (n-C14:0, periplasm) (PE140abcpp)
   ATP [cytosol] + H2O [cytosol] + Phosphatidylethanolamine (ditetradecanoyl, n-C14:0) [cytosol] → ADP [cytosol] + H+ [cytosol] + Phosphatidylethanolamine (ditetradecanoyl, n-C14:0) [periplasm] + Phosphate [cytosol]
   Genes: Ir9_Rh_00849 or Ir9_Rh_01156